Traf2: innate immunity interactions
Curated in InnateDB. Organism: Mus musculus.

Traf1, Traf2 and Traf3 physically associate with Cd40 (physical association). anti bait coimmunoprecipitation, B cell, B-lymphoma cell line, PMID 20614026